Relations between molecules in a Homo sapiens pathway from NCI Pathway Interaction Database.
The pairs below are inferred automatically from reactions and complexes. Any citations are for those, not for the pair itself.

- GTP affects MAPK14 [PMID 7592586, 7693711, 7839144, 7914033, 7997261, 8622669 and 35 more]; MAPK8 [PMID 7600581, 7600582, 7652575, 8805275, 8878481, 8910292 and 43 more]; SRC [PMID 7513258, 10397732, 10675331, 11136732, 11160627, 11230698 and 18 more].
- 17beta-hydroxy-5alpha-androstan-3-one affects AR [PMID 9073609, 9846162, 10188193, 10402478, 10910998, 11118046 and 90 more]; CARM1, KAT5, NR0B1; HDAC7 [PMID 16860317]; HSP90AA1 [PMID 11751894, 27462449]; KLK2 [PMID 16705743, 17277772, 18066052, 20601956, 23708653, 29581250]; KLK3 [PMID 9211894, 9231780, 10344732, 10364196, 10428808, 10611280 and 105 more]; NCOA2 [PMID 16648561]; PDE9A [PMID 17679089, 29581250]; RACK1 [PMID 27239218]; SMARCC1 [PMID 15923603]; SRC [PMID 7513258, 10397732, 10675331, 11136732, 11257116, 11532961 and 14 more]; TMPRSS2 [PMID 12711008, 16603237, 17679089, 20601956, 22258452, 23708653 and 3 more].
- testosterone affects AR [PMID 9073609, 9710597, 12376534, 12960001, 14628596, 15041469 and 32 more]; CARM1, KAT5, NCOA2, NR0B1; HDAC7 [PMID 16860317]; HSP90AA1 [PMID 11751894, 27462449]; KLK2 [PMID 12376534, 16705743, 17277772, 18066052, 21036700, 21592394 and 1 more]; KLK3 [PMID 9211894, 10344732, 10364196, 10428808, 10611280, 10930412 and 69 more]; PDE9A [PMID 17679089, 33359661]; RACK1 [PMID 27239218]; SMARCC1 [PMID 15923603]; SRC [PMID 7513258, 10397732, 10675331, 11136732, 11257116, 11532961 and 13 more]; TMPRSS2 [PMID 16603237, 17679089, 21592394, 31586605, 33359661].
- sphingosine 1-phosphate affects MAPK14 [PMID 7592586, 7693711, 7839144, 7914033, 7997261, 8622669 and 17 more]; MAPK8 [PMID 7600581, 7600582, 7652575, 8805275, 8910292, 9108083 and 18 more].
- 9-cis-retinoic acid affects KLK3 [PMID 15650026]; RXRA [PMID 11139446, 15178767, 15375546, 15509776, 15731112, 15941851 and 9 more]; RXRB [PMID 12898515, 15509776, 15731112, 18207673, 22227104]; RXRG [PMID 8892963, 11139446, 12114515, 15509776, 15731112].
- APPBP2 changes the state of AR [PMID 1985913, 14729952].
- AR changes the state of HDAC7 [PMID 16860317].
- CREBBP changes the state of AR, NCOA2 [PMID 10779504, 14612401].
- DNAJA1 changes the state of AR [PMID 3353726, 10567371].
- Each of EP300, KAT2B changes the state of AR [PMID 10779504, 11971970, 14612401]; NCOA2 [PMID 10779504, 14612401].
- PKN1 changes the state of AR, NCOA2 [PMID 8643509, 12514133].
- SENP1 changes the state of HDAC1 [PMID 15199155].
- SIRT1 changes the state of AR, NCOA2 [PMID 16923962].
- GSK3B controls phosphorylation of AR [PMID 14985354].
- Each of MAPK14, MAPK8 controls phosphorylation of AR [PMID 7565807, 12015328, 15239671, 15684382, 16282370, 20068182 and 5 more].
- SRC controls phosphorylation of MAPK8 [PMID 7600581, 7600582, 7652575, 8805275, 8910292, 9108083 and 18 more].
- APPBP2 controls transport of AR [PMID 1985913, 14729952].
- AR controls transport of HDAC7 [PMID 16860317].
- AR controls expression of KLK2 [PMID 16020662, 16705743, 16751804, 17045208, 17277772, 18066052 and 1 more]; KLK3 [PMID 9211894, 10344732, 10364196, 10428808, 10611280, 10625666 and 78 more]; PDE9A [PMID 17679089]; SMARCC1 [PMID 15923603]; TMPRSS2 [PMID 16603237, 17679089].
- CARM1 controls expression of KLK2 [PMID 16705743]; KLK3 [PMID 11931767, 14612401, 16455820, 16461774, 16705743, 17108144 and 1 more].
- CEBPA controls expression of KLK3 [PMID 11931767, 14612401, 16455820, 16705743].
- EGR1 controls expression of KLK3 [PMID 12890669].
- EHMT2 controls expression of KLK3 [PMID 16461774].
- FLNA controls expression of KLK3 [PMID 12682292].
- FOXO1 controls expression of KLK3 [PMID 16849544].
- Each of HDAC1, KAT5, MDM2 controls expression of KLK3 [PMID 10364196, 11591700, 11994312].
- HDAC7 controls expression of KLK3 [PMID 16860317].
- HOXB13 controls expression of KLK3 [PMID 15604291].
- JUN controls expression of KLK3 [PMID 9211894].
- KAT7 controls expression of KLK3 [PMID 10930412].
- NCOA1 controls expression of KLK3, SMARCC1 [PMID 15923603].
- NCOA2 controls expression of KLK2 [PMID 16705743]; KLK3 [PMID 11931767, 12682292, 14612401, 16322096, 16455820, 16461774 and 3 more].
- NR2C1 controls expression of KLK3 [PMID 12949936].
- NR2C2 controls expression of KLK3 [PMID 10611280].
- POU2F1 controls expression of KLK3 [PMID 17011549, 17679089]; PDE9A, TMPRSS2 [PMID 17679089].
- Each of RACK1, SRC controls expression of KLK2 [PMID 17045208]; KLK3 [PMID 11931767, 14612401, 16705743, 17045208, 17108144].
- REL controls expression of KLK3 [PMID 17011549, 17679089].
- Each of RXRA, RXRB, RXRG controls expression of KLK3 [PMID 15650026].
- Each of SMARCA2, SMARCE1, ZMIZ2 controls expression of KLK3 [PMID 15743818, 16051670].
- SMARCC1 controls expression of KLK3 [PMID 15923603].
- SPDEF controls expression of KLK3 [PMID 10625666].
- SRY controls expression of KLK3 [PMID 11585838].
- TRIM24 controls expression of KLK3 [PMID 16322096].
- APPBP2 controls transport of the chemical 17beta-hydroxy-5alpha-androstan-3-one, testosterone [PMID 1985913, 14729952].
- Found in complexes with one another: AR, CARM1, NCOA2.
- Found in complexes with one another: AR, RACK1, SRC [PMID 27754360].
- Found in complexes with one another: AR, HSP90AA1.
- Found in complexes with one another: AR, KAT5.
- Found in complexes with one another: AR, NR0B1.
- Found in complexes with one another: AR, NR3C1.
- Found in complexes with one another: SMARCA2, SMARCE1 [PMID 8895581, 9843504, 9845365, 10884406, 10943845, 11073988 and 14 more].

Genes (50): APPBP2, AR, CARM1, CEBPA, CREBBP, DNAJA1, EGR1, EHMT2, EP300, FLNA, FOXO1, GSK3B, HDAC1, HDAC7, HOXB13, HSP90AA1, JUN, KAT2B, KAT5, KAT7, KLK2, KLK3, MAPK14, MAPK8, MDM2, NCOA1, NCOA2, NR0B1, NR2C1, NR2C2, NR3C1, PDE9A, PKN1, POU2F1, RACK1, REL, RXRA, RXRB, RXRG, SENP1, SIRT1, SMARCA2, SMARCC1, SMARCE1, SPDEF, SRC, SRY, TMPRSS2, TRIM24, ZMIZ2
Small molecules (5): 17beta-hydroxy-5alpha-androstan-3-one; 9-cis-retinoic acid; GTP; sphingosine 1-phosphate; testosterone

Pathway: Regulation of Androgen receptor activity